Target: PSG4
Organism: Homo sapiens
Identifier: Q00888
Protein name: Pregnancy-specific beta-1-glycoprotein 4

Regulation collected from pathway and interaction resources:
1. AR (Androgen receptor) regulates transcription of PSG4 [HTRIdb; PMID 20610535]

Intercellular roles and location: extracellular, ligand, secreted